Organism: Arabidopsis thaliana
Source: PlantGSEA

Genes (59):
4CL3 AAO3 AGP5 AT1G06000 AT1G09500 AT1G33055 AT1G51790 AT1G57770 AT1G65500 AT1G66540 AT3G02480 AT3G24190 AT3G25410 AT3G44450 AT3G52740 AT3G57020 AT4G33660 AT4G36700 AT5G09570 AT5G15910 AT5G18040 AT5G20220 AT5G38780 AT5G39520 AT5G42760
AT5G48540 AT5G61820 BGLU40 CHI CRA1 CRK18 CRK21 CRK22 CYP71B26 CYP81H1 CYP89A2 DOF1 DTX1 F3H FRK1 GFA2 GLR2.7 GPX7 LECRKA4.1 LPR2 MES9 NAC036 ORG1 PSK5 PTR3
PUT1 RING1 SDR1 SNRK2-8 SOUL-1 SPA4 STH UGT84A3 WRKY53

Set: SCHWAGER_VFB-CSN4/WT_UP
Induced in the vfb mutants and in the csn4 mutant seedlings compared to the wild type (Table  S3 PubmedID:17435085)
Collection: Literature
